Reaction: Urdamycinone F + dTDP-beta-D-olivose + 2 dTDP-beta-L-rhodinose <-> 3 dTDP + Urdamycin F (SABIO-RK)